(Gal)1 (GalNAc)1 (Glc)1 (Cer)1
KEGG glycan G03224

[Properties]
- Mass: 527.5 (Cer)
- Composition: (Gal)1 (GalNAc)1 (Glc)1 (Cer)1

[Cross-references]
- CCSD
- GlyTouCan: G89090WX
- JCGGDB: JCGG-STR030780
